Relations of Homo sapiens MBTD1 in Comparative Toxicogenomics Database, through Pathway Commons
This database curates links between chemicals and genes. Its gene-to-gene pairs are inferred by rule, often only because both genes are linked to the same chemical, so the cited papers may not show a direct effect.

MBTD1 has its expression controlled by NOG [PMID 27188386]; PIK3CA [PMID 20453058].
MBTD1 is affected by FR900359 [PMID 37730182]; Lactic Acid [PMID 30851411]; Vincristine [PMID 23649840]; Zinc deficiency [PMID 18356318]; aflatoxin B1 [PMID 27153756]; all-trans-retinoic acid [PMID 33167477]; benzo[a]pyrene [PMID 27901495]; bisphenol A [PMID 36232920]; butanal [PMID 26079696]; calcitriol [PMID 16002434]; cisplatin [PMID 27594783]; cyclosporin A [PMID 25562108]; cytarabine [PMID 21198554]; dorsomorphin [PMID 27188386]; doxorubicin [PMID 29803840]; formaldehyde [PMID 20655997]; geldanamycin [PMID 26705709]; paracetamol [PMID 21420995, 33387578]; rofecoxib [PMID 17070997]; silicon dioxide [PMID 34973136]; sodium arsenite [PMID 28595984, 34032870]; sunitinib [PMID 31533062]; trichostatin A [PMID 24935251, 26272509, 27188386]; valproic acid [PMID 23179753, 25192806, 26272509, 27188386, 29154799].